Alpha-ribazole biosynthesis in Salmonella paratyphi A (strain ATCC 9150 / SARB42)

Class: Nucleoside biosynthesis

Sub-pathway: alpha-ribazole from 5,6-dimethylbenzimidazole
Step 1 of 2: Nicotinate-nucleotide--dimethylbenzimidazole phosphoribosyltransferase, gene cobT (SPA0855), UniProt Q5PDU9, EC 2.4.2.21
  5,6-dimethylbenzimidazole + nicotinate beta-D-ribonucleotide = alpha-ribazole 5'-phosphate + nicotinate + H(+) [RHEA:11196]
  Evidence for the pathway: by sequence model
